# Tectonic proteins
Organism: Homo sapiens
Source: HGNC, mainclass

Members (3):
1. TCTN1, TCTN2, TCTN3